NEW EMBO MEMBER’S REVIEW
NEW EMBO MEMBER’S REVIEW. Susanne Müller, et al. EMBO J. 2001 Aug 15;20(16):4337-4340. PMC125571

Fig. 2. Known signalling mechanisms of extracellular HMGB1. Extracellular HMGB1 (green spheres) stimulates smooth muscle cells (red) to migrate. This response is mediated through RAGE, a Gi/o protein and the MAP kinase pathway, but the exact connection between these participants in the signal transduction cascade is not known. Neurite outgrowth in neurons (yellow) is activated by HMGB1 binding to RAGE, and the signal is channelled through the Rho family of small GTPases. Signalling of HMGB1 through RAGE also activates the Ras/MAP kinase pathway, leading ultimately to activation of the transcription factor NF-κB and its nuclear translocation. Other receptors (green) might also mediate responses to extracellular HMGB1.

Text mining of the figure suggests these Homo sapiens genes: RELA, RHOD, MAPK14, NFKB2, REL, RELB, MAPK1, MAPK10, NFKB1, MAPK13, AGER, MAPK11, MAPK8, MAPK9, MAPK12, MAPK3
